Organism: Bacillus cytotoxicus (strain DSM 22905 / CIP 110041 / 391-98 / NVH 391-98)

Sub-pathway: sn-glycerol 3-phosphate from glycerol
Step 1 of 1: Glycerol kinase, gene glpK (Bcer98_0807), UniProt A7GLY7, EC 2.7.1.30
  glycerol + ATP = sn-glycerol 3-phosphate + ADP + H(+) [RHEA:21644]
  Regulation: Activated by phosphorylation and inhibited by fructose 1,6-bisphosphate (FBP).
  Evidence for the pathway: by sequence model

Pathway: glycerol degradation via glycerol kinase pathway (polyol metabolism) in Bacillus cytotoxicus (strain DSM 22905 / CIP 110041 / 391-98 / NVH 391-98).
